Organism: Homo sapiens
Location: Secreted
General function: Involved in growth factor activity
Specific function: Induces cartilage and bone formation. May be the osteoinductive factor responsible for the phenomenon of epithelial osteogenesis. Plays a role in calcium regulation and bone homeostasis
Domains: TGF_beta (PF00019), TGFb_propeptide (PF00688)

## Associated metabolites
Calcium; TGF-beta

## Gene Ontology
Component: extracellular region
Function: growth factor activity; binding; receptor binding; protein binding
Process: growth

## References
PMID 16710414

Protein: Bone morphogenetic protein 8A (gene BMP8A, UniProt Q7Z5Y6, HMDBP07472, locus 1p34.3); also called BMP-8A